dimethyl 2,3,5,6-tetrachloroterephthalate
Catostomus macrocheilus, Comparative Toxicogenomics Database, MeSH C007220

Dimethyl 2,3,5,6-tetrachloroterephthalate affects the expression of mRNA:
- ILF3, PCBP4, RGS6 (PMID 24050789)
